Regulon: FruR regulon
Organism: Streptococcus mitis B6
Source: RegPrecise 3
Regulator type: Transcription factor
Regulation mode: repressor
Size: 3 genes in 1 operons
Method: comparative genomics reconstruction; positions are relative to the first gene's start codon
Biological process: Fructose utilization
Effector: Fructose-6-phosphate
Regulator family: DeoR
Regulator locus tag: smi_1359
Regulog: FruR - Streptococcaceae

Regulated operons:
- fruR-fruB-fruA. Sites: TGATAGATTTTGAAAGAAAA at -93 (score 5.8); TGAAAGAAAATGATAAAAAA at -83 (score 5.4); TGATAAAAAATGCTTGACTT at -73 (score 5.5). Genes: fruR (smi_1359): Fructose utilization transcriptional regulator FruR, DeoR family; fruB (smi_1358): 1-phosphofructokinase (EC 2.7.1.56); fruA (smi_1357): Fructose-specific PTS, EIIABC component (EC 2.7.1.69).
